The selected miRNAs target genes in KF-Tx cells
Integrative microRNA and gene expression analysis identifies new epigenetically regulated microRNAs mediating taxane resistance in ovarian cancer. Mohamed K. Hassan, et al. Sci Rep. 2021;11:562. PMC7804410, F4

Pathway analysis of the selected miRNAs target genes in KF-Tx cells. Target genes of the selected miRNAs are clustered into pathways using KEGG database .Genes targeted by one miRNA (yellow boxes) and genes targeted by more than one miRNA (orange boxes) are shown. Multiple key genes that are upregulated in KF-Tx cells are shown in red-framed boxes. Green color boxes indicate genes which are not target for selected miRNAs.

Text mining of the figure suggests these Homo sapiens genes: PRKCA, INSR, NRAS, RAC1, BCR, SYK, PDK1, CD19, RBL2, PTEN, YWHAZ, BAD, CASP9, PI3, RXRA, RELA
